SynGO synapse annotation of Mgll
GO-CAM causal activity model. Organism: Rattus norvegicus.
Rationale: Figure 6, 7, 8: immunogold-EM of the hippocampus showed MGL (monoacylglycerol lipase, gene MGLL) was exclusively localized to symmetric and asymmetric presynaptic terminals (i.e. not postsynaptic). Figure 10: in the amygdala, MGL immunostaining was present presynaptically in subsets of axon terminals. The ultrastructural distribution of MGL and FAAH in the amygdala, similar to the hippocampus, is complementary: i.e. FAAH is located postsynaptically, MGL presynaptically.. Experimental description: Both mice and rats were used. Assume rat was used in the EM localizations, as the title of the paper states: "Segregation of two endocannabinoid-hydrolyzing enzymes into pre- and postsynaptic compartments in the rat hippocampus, cerebellum and amygdala" antibody: rabbit anti-MGL serum (Dinh et al., 2002) PMID:12136125 controls: "In case of MGL the antibody was preabsorbed with the immunizing peptide (SSPRRTPQNVPYQDL)."
Gene products: Mgll

Annotated activities:
1. activity of Mgll [electron microscopy, immunodetection assay: PMID 15233753]
   occurs in: presynapse (part of hippocampal formation) [PMID 15233753]

2. activity of Mgll [electron microscopy, immunodetection assay: PMID 15233753]
   occurs in: presynapse (part of amygdala) [PMID 15233753]